ellipticine
Danio rerio, Comparative Toxicogenomics Database, MeSH C034192

Interactions in context:
- ellipticine inhibits the reaction [beta-Naphthoflavone results in increased expression of CYP1A protein] (PMID 19056132)
